Adenosine Triphosphate (part 5 of 8)
Homo sapiens, Comparative Toxicogenomics Database, MeSH D000255

- [Ethanol affects ATP metabolic process] which results in decreased abundance of Adenosine Triphosphate, in Liver, Cell Line, Tumor (PMID 35158046)
- [[evodiamine co-treated with tetramethylpyrazine] affects ATP metabolic process] which results in decreased abundance of Adenosine Triphosphate, in Endometrium, Stromal Cells, Intracellular Space (PMID 39486648)
- [fenamidone affects ATP metabolic process] which results in decreased abundance of Adenosine Triphosphate, in Hep G2 Cells, Cytoplasm (PMID 34642769)
- [fenazaquin affects ATP metabolic process] which results in decreased abundance of Adenosine Triphosphate, in Neurons, Cell Line, Transformed, Intracellular Space (PMID 33512557)
- [fenazaquin affects ATP metabolic process] which results in decreased abundance of Adenosine Triphosphate, in Hep G2 Cells, Cytoplasm (PMID 34642769)
- [Fenbendazole affects ATP metabolic process] which results in decreased abundance of Adenosine Triphosphate, in HeLa Cells (PMID 35569513)
- [Fenbendazole analog affects ATP metabolic process] which results in decreased abundance of Adenosine Triphosphate, in HeLa Cells (PMID 35569513)
- [fenpyroximate affects ATP metabolic process] which results in decreased abundance of Adenosine Triphosphate, in Neurons, Cell Line, Transformed, Intracellular Space (PMID 33512557)
- [fenpyroximate affects ATP metabolic process] which results in decreased abundance of Adenosine Triphosphate, in Hep G2 Cells, Cytoplasm (PMID 34642769)
- [[Ferrosoferric Oxide binds to titanium dioxide] which affects ATP metabolic process] which results in decreased abundance of Adenosine Triphosphate, in Hepatocytes, Cell Line, Tumor (PMID 30098274)
- [fialuridine affects ATP metabolic process] which results in decreased abundance of Adenosine Triphosphate, in Liver, Cell Line, Tumor (PMID 32730777)
- [Fluorouracil affects ATP metabolic process] which results in decreased abundance of Adenosine Triphosphate, in Hep G2 Cells (PMID 32949729)
- [Fluorouracil affects ATP metabolic process] which results in decreased abundance of Adenosine Triphosphate, in Induced Pluripotent Stem Cells (PMID 32949729)
- [Fluorouracil affects ATP metabolic process] which results in decreased abundance of Adenosine Triphosphate, in Neural Stem Cells (PMID 32949729)
- [Fluorouracil affects ATP metabolic process] which results in decreased abundance of Adenosine Triphosphate, in Liver, Cell Line, Tumor (PMID 32535746)
- [furan affects ATP metabolic process] which results in decreased abundance of Adenosine Triphosphate, in Hepatocytes, Cells, Cultured (PMID 32544017)
- geraniol inhibits the reaction [[Rotenone results in increased ATP metabolic process] which results in decreased abundance of Adenosine Triphosphate], in Neural Stem Cells, Cell Line, Tumor (PMID 30141137)
- [[Glucose co-treated with Palmitic Acid] affects ATP metabolic process] which results in decreased abundance of Adenosine Triphosphate, in Kidney Tubules, Proximal, Cell Line, Transformed (PMID 39265716)
- Glucose inhibits the reaction [[antimycin affects ATP metabolic process] which results in decreased abundance of Adenosine Triphosphate], in Pluripotent Stem Cells, Myocytes, Cardiac (PMID 39971086)
- Glucose inhibits the reaction [[Oligomycins affects ATP metabolic process] which results in decreased abundance of Adenosine Triphosphate], in Pluripotent Stem Cells, Myocytes, Cardiac (PMID 39971086)
- [[Glutamic Acid co-treated with malic acid] affects ATP metabolic process] which results in increased abundance of Adenosine Triphosphate, in HeLa Cells (PMID 24732427)
- [[Glutamic Acid co-treated with malic acid co-treated with Ubiquinone] affects ATP metabolic process] which results in increased abundance of Adenosine Triphosphate, in HeLa Cells (PMID 24732427)
- [Glutamic Acid co-treated with malic acid co-treated with Ubiquinone] inhibits the reaction [[chromium hexavalent ion affects ATP metabolic process] which results in decreased abundance of Adenosine Triphosphate], in HeLa Cells (PMID 24732427)
- [Glutamic Acid co-treated with malic acid] inhibits the reaction [[chromium hexavalent ion affects ATP metabolic process] which results in decreased abundance of Adenosine Triphosphate], in HeLa Cells (PMID 24732427)
- [harman affects ATP metabolic process] which results in decreased abundance of Adenosine Triphosphate, in Neurons, Cell Line, Tumor (PMID 35985368)
- [Heptachlor affects ATP metabolic process] which results in decreased abundance of Adenosine Triphosphate, in Induced Pluripotent Stem Cells (PMID 32949729)
- [Heptachlor affects ATP metabolic process] which results in decreased abundance of Adenosine Triphosphate, in Neural Stem Cells (PMID 32949729)
- [hexabromocyclododecane results in increased ATP metabolic process] which results in decreased abundance of Adenosine Triphosphate, in Neural Stem Cells, Cell Line, Tumor (PMID 31200309)
- [Hexachlorocyclohexane affects ATP metabolic process] which results in decreased abundance of Adenosine Triphosphate, in Induced Pluripotent Stem Cells (PMID 32949729)
- [Hexachlorocyclohexane affects ATP metabolic process] which results in decreased abundance of Adenosine Triphosphate, in Neural Stem Cells (PMID 32949729)
- [Hexachlorophene affects ATP metabolic process] which results in decreased abundance of Adenosine Triphosphate, in Hep G2 Cells (PMID 32949729)
- [Hexachlorophene affects ATP metabolic process] which results in decreased abundance of Adenosine Triphosphate, in Induced Pluripotent Stem Cells (PMID 32949729)
- [Hexachlorophene affects ATP metabolic process] which results in decreased abundance of Adenosine Triphosphate, in Neural Stem Cells (PMID 32949729)
- [Homocysteine affects ATP metabolic process] which results in decreased abundance of Adenosine Triphosphate, in Human Umbilical Vein Endothelial Cells, Cell Line, Transformed, Intracellular Space (PMID 33751715)
- [hydramethylnon affects ATP metabolic process] which results in decreased abundance of Adenosine Triphosphate, in Hep G2 Cells, Cytoplasm (PMID 34642769)
- [Hydrogen Peroxide affects ATP metabolic process] which results in decreased abundance of Adenosine Triphosphate, in Liver, Cell Line, Intracellular Space (PMID 35202708)
- [hydroquinone affects ATP metabolic process] which results in increased abundance of Adenosine Triphosphate, in Lymphocytes, Cell Line (PMID 28983606)
- [hydroxyhydroquinone affects ATP metabolic process] which results in decreased abundance of Adenosine Triphosphate, in HeLa Cells (PMID 39245080)
- [Hydroxyurea affects ATP metabolic process] which results in decreased abundance of Adenosine Triphosphate, in Induced Pluripotent Stem Cells (PMID 32949729)
- [Hydroxyurea affects ATP metabolic process] which results in decreased abundance of Adenosine Triphosphate, in Neural Stem Cells (PMID 32949729)
- [Imatinib Mesylate results in increased ATP metabolic process] which results in decreased abundance of Adenosine Triphosphate, in Myeloid Progenitor Cells, Cell Line, Tumor (PMID 33070465)
- [imidacloprid affects ATP metabolic process] which results in decreased abundance of Adenosine Triphosphate, in MCF-7 Cells, Intracellular Space (PMID 35457321)
- [Indomethacin affects ATP metabolic process] which results in decreased abundance of Adenosine Triphosphate, in Liver, Cell Line, Tumor (PMID 32535746)
- [Iohexol affects ATP metabolic process] which results in decreased abundance of Adenosine Triphosphate, in Kidney Tubules, Proximal, Cell Line, Transformed (PMID 36207783)
- [isoliensinine affects ATP metabolic process] which results in decreased abundance of Adenosine Triphosphate, in Intestine, Large, Cell Line, Tumor (PMID 37424111)
- isoliensinine promotes the reaction [[Paclitaxel affects ATP metabolic process] which results in decreased abundance of Adenosine Triphosphate], in Intestine, Large, Cell Line, Tumor (PMID 37424111)
- [isoliquiritigenin results in increased ATP metabolic process] which results in decreased abundance of Adenosine Triphosphate, in Neural Stem Cells, Cell Line, Tumor (PMID 30502331)
- [Isoniazid affects ATP metabolic process] which results in decreased abundance of Adenosine Triphosphate, in Hep G2 Cells, Mitochondria (PMID 40015660)
- [Isoproterenol affects ATP metabolic process] which results in decreased abundance of Adenosine Triphosphate, in Leukocytes, Mononuclear (PMID 29438734)
- [Isoproterenol affects ATP metabolic process] which results in decreased abundance of Adenosine Triphosphate, in Embryonic Stem Cells, Myocytes, Cardiac (PMID 34023961)
- [Ivermectin affects ATP metabolic process] which results in decreased abundance of Adenosine Triphosphate, in Bone and Bones, Cell Line, Tumor (PMID 36503300)
- [Ivermectin results in increased ATP metabolic process] which results in decreased abundance of Adenosine Triphosphate, in Neuroglia, Cell Line, Tumor (PMID 34904774)
- JD5037 inhibits the reaction [[[osteum co-treated with Palmitic Acid] affects ATP metabolic process] which results in decreased abundance of Adenosine Triphosphate], in Kidney Tubules, Proximal, Cell Line, Transformed (PMID 31454063)
- [kresoxim-methyl affects ATP metabolic process] which results in decreased abundance of Adenosine Triphosphate, in Neurons, Cell Line, Transformed, Intracellular Space (PMID 33512557)
- [LCL161 affects ATP metabolic process] which results in decreased abundance of Adenosine Triphosphate, in KB Cells (PMID 32497533)
- [LCL161 affects ATP metabolic process] which results in decreased abundance of Adenosine Triphosphate, in Urinary Bladder, Cell Line, Tumor (PMID 32497533)
- LDHA protein inhibits the reaction [[Matrines affects ATP metabolic process] which results in decreased abundance of Adenosine Triphosphate], in Hepatocytes, Cell Line, Tumor (PMID 37994612)
- [[lead acetate results in increased abundance of Lead] which affects ATP metabolic process] which results in decreased abundance of Adenosine Triphosphate, in Neurons, Cell Line, Tumor (PMID 39547369)
- [Leflunomide affects ATP metabolic process] which affects the abundance of Adenosine Triphosphate, in Hep G2 Cells (PMID 33460737)
- [Leflunomide affects ATP metabolic process] which results in decreased abundance of Adenosine Triphosphate, in Liver, Cell Line (PMID 33460737)
- LIMS1 mRNA alternative form inhibits the reaction [[Matrines affects ATP metabolic process] which results in decreased abundance of Adenosine Triphosphate], in Hepatocytes, Cell Line, Tumor (PMID 37994612)
- [lobetyolin affects ATP metabolic process] which results in decreased abundance of Adenosine Triphosphate, in Breast, Cell Line, Tumor, Intracellular Space (PMID 34075790)
- Luteolin inhibits the reaction [[Metals, Heavy affects ATP metabolic process] which results in decreased abundance of Adenosine Triphosphate], in Hepatocytes, Cell Line (PMID 29115570)
- [Luteolin results in decreased ATP metabolic process] which results in decreased abundance of Adenosine Triphosphate, in Spleen, Cell Line (PMID 33727136)
- MAOA protein affects the reaction [[Carbon Tetrachloride affects ATP metabolic process] which results in decreased abundance of Adenosine Triphosphate], in Liver, Cell Line, Intracellular Space (PMID 35202708)
- [Matrines affects ATP metabolic process] which results in decreased abundance of Adenosine Triphosphate, in Hepatocytes, Cell Line, Tumor (PMID 37994612)
- [[Melatonin co-treated with ortho-topolin riboside] affects ATP metabolic process] which results in decreased abundance of Adenosine Triphosphate, in Lung, Cell Line, Tumor (PMID 38325522)
- Melatonin promotes the reaction [[ortho-topolin riboside affects ATP metabolic process] which results in decreased abundance of Adenosine Triphosphate], in Lung, Cell Line, Tumor (PMID 38325522)
- [mephedrone affects ATP metabolic process] which results in decreased abundance of Adenosine Triphosphate, in Neurons, Cell Line, Tumor, Intracellular Space (PMID 32382956)
- [[Mercuric Chloride results in increased abundance of Mercury] which affects ATP metabolic process] which results in decreased abundance of Adenosine Triphosphate, in Hep G2 Cells, Intracellular Space (PMID 33497711)
- [Metals, Heavy affects ATP metabolic process] which results in decreased abundance of Adenosine Triphosphate, in Hepatocytes, Cell Line (PMID 29115570)
- [Methamphetamine affects ATP metabolic process] which results in decreased abundance of Adenosine Triphosphate, in Neurons, Cell Line, Tumor, Intracellular Space (PMID 32382956)
- [Methotrexate affects ATP metabolic process] which results in decreased abundance of Adenosine Triphosphate, in Liver, Cell Line, Tumor (PMID 32535746)
- [methyl cellosolve affects ATP metabolic process] which results in decreased abundance of Adenosine Triphosphate, in Hep G2 Cells (PMID 32949729)
- [methyl cellosolve affects ATP metabolic process] which results in decreased abundance of Adenosine Triphosphate, in Induced Pluripotent Stem Cells (PMID 32949729)
- [methyl cellosolve affects ATP metabolic process] which results in decreased abundance of Adenosine Triphosphate, in Neural Stem Cells (PMID 32949729)
- [methylmercuric chloride affects ATP metabolic process] which results in decreased abundance of Adenosine Triphosphate, in Hep G2 Cells (PMID 32949729)
- [methylmercuric chloride affects ATP metabolic process] which results in decreased abundance of Adenosine Triphosphate, in Induced Pluripotent Stem Cells (PMID 32949729)
- [methylmercuric chloride affects ATP metabolic process] which results in decreased abundance of Adenosine Triphosphate, in Neural Stem Cells (PMID 32949729)
- mirdametinib promotes the reaction [[sapanisertib results in increased ATP metabolic process] which results in decreased abundance of Adenosine Triphosphate], in Pancreas, Tumor Cells, Cultured (PMID 29384525)
- MitoTEMPO inhibits the reaction [[Carbon Tetrachloride affects ATP metabolic process] which results in decreased abundance of Adenosine Triphosphate], in Liver, Cell Line, Intracellular Space (PMID 35202708)
- MK 2206 promotes the reaction [[sapanisertib results in increased ATP metabolic process] which results in decreased abundance of Adenosine Triphosphate], in Pancreas, Tumor Cells, Cultured (PMID 29384525)
- MRI-1867 inhibits the reaction [[[osteum co-treated with Palmitic Acid] affects ATP metabolic process] which results in decreased abundance of Adenosine Triphosphate], in Kidney Tubules, Proximal, Cell Line, Transformed (PMID 31454063)
- [Nanotubes, Carbon affects ATP metabolic process] which results in decreased abundance of Adenosine Triphosphate, in Lung, Cell Line, Tumor (PMID 39033796)
- naringenin inhibits the reaction [[Paraquat affects ATP metabolic process] which results in decreased abundance of Adenosine Triphosphate], in Neurons, Cell Line, Tumor (PMID 34655599)
- necrostatin-1 inhibits the reaction [[isoliquiritigenin results in increased ATP metabolic process] which results in decreased abundance of Adenosine Triphosphate], in Neural Stem Cells, Cell Line, Tumor (PMID 30502331)
- neohesperidin inhibits the reaction [[Palmitic Acid affects ATP metabolic process] which results in decreased abundance of Adenosine Triphosphate], in Hep G2 Cells (PMID 32759940)
- NFE2L2 protein affects the reaction [[T-2 Toxin affects ATP metabolic process] which results in decreased abundance of Adenosine Triphosphate], in Neurons, Cell Line, Tumor (PMID 35842139)
- NFE2L2 protein inhibits the reaction [[Particulate Matter affects ATP metabolic process] which results in decreased abundance of Adenosine Triphosphate], in Cornea, Epithelial Cells, Cell Line (PMID 36786954)
- [Niclosamide affects ATP metabolic process] which results in decreased abundance of Adenosine Triphosphate, in Neurons, Cell Line, Transformed (PMID 36318118)
- [Niclosamide affects ATP metabolic process] which results in decreased abundance of Adenosine Triphosphate, in Ovary, Cell Line, Tumor (PMID 36318118)
- [Niclosamide affects ATP metabolic process] which results in decreased abundance of Adenosine Triphosphate, in Lung, Cell Line, Tumor (PMID 36318118)
- Nifedipine inhibits the reaction [[Iohexol affects ATP metabolic process] which results in decreased abundance of Adenosine Triphosphate], in Kidney Tubules, Proximal, Cell Line, Transformed (PMID 36207783)
- [norharman affects ATP metabolic process] which results in decreased abundance of Adenosine Triphosphate, in Neurons, Cell Line, Tumor (PMID 35985368)
- [nuciferine affects ATP metabolic process] which results in decreased abundance of Adenosine Triphosphate, in Pancreas, Cell Line, Tumor (PMID 31627466)
- [Oligomycins affects ATP metabolic process] which results in decreased abundance of Adenosine Triphosphate, in Pluripotent Stem Cells, Myocytes, Cardiac (PMID 39971086)
- [orludodstat affects ATP metabolic process] which results in decreased abundance of Adenosine Triphosphate, in Liver, Cell Line (PMID 33460737)
- [orludodstat affects ATP metabolic process] which results in increased abundance of Adenosine Triphosphate, in Hep G2 Cells (PMID 33460737)
- [ortho-topolin riboside affects ATP metabolic process] which results in decreased abundance of Adenosine Triphosphate, in A549 Cells, Mitochondria (PMID 35066937)
- [ortho-topolin riboside affects ATP metabolic process] which results in decreased abundance of Adenosine Triphosphate, in Lung, Cell Line, Tumor (PMID 38325522)
- [OSI 027 affects ATP metabolic process] which results in decreased abundance of Adenosine Triphosphate, in Muscles, Cell Line, Tumor (PMID 35472745)
- [[osteum co-treated with Palmitic Acid] affects ATP metabolic process] which results in decreased abundance of Adenosine Triphosphate, in Kidney Tubules, Proximal, Cell Line, Transformed (PMID 31454063)
- [[osteum co-treated with Palmitic Acid co-treated with Glucose co-treated with INS protein co-treated with TNF protein co-treated with IL1B protein co-treated with TNF protein] affects ATP metabolic process] which results in increased abundance of Adenosine Triphosphate, in Foreskin, Stem Cells, Hepatocytes, Cells, Cultured (PMID 32613381)
- [Oxidopamine affects ATP metabolic process] which results in decreased abundance of Adenosine Triphosphate, in Hep G2 Cells (PMID 32949729)
- [Oxidopamine affects ATP metabolic process] which results in decreased abundance of Adenosine Triphosphate, in Induced Pluripotent Stem Cells (PMID 32949729)
- [Oxidopamine affects ATP metabolic process] which results in decreased abundance of Adenosine Triphosphate, in Neural Stem Cells (PMID 32949729)
- [Oxygen deficiency affects ATP metabolic process] which affects the abundance of Adenosine Triphosphate, in Hepatocytes, Cell Line, Tumor (PMID 34900531)
- [Oxygen deficiency affects ATP metabolic process] which affects the abundance of Adenosine Triphosphate, in Hep G2 Cells (PMID 34900531)
- [Paclitaxel affects ATP metabolic process] which results in decreased abundance of Adenosine Triphosphate, in Intestine, Large, Cell Line, Tumor (PMID 37424111)
- Paclitaxel promotes the reaction [[isoliensinine affects ATP metabolic process] which results in decreased abundance of Adenosine Triphosphate], in Intestine, Large, Cell Line, Tumor (PMID 37424111)
- [Palmitic Acid affects ATP metabolic process] which results in decreased abundance of Adenosine Triphosphate, in Microvessels, Endothelial Cells, Cell Line, Intracellular Space (PMID 35747990)
- [Palmitic Acid affects ATP metabolic process] which results in decreased abundance of Adenosine Triphosphate, in Hep G2 Cells (PMID 32759940)
- [Paraquat affects ATP metabolic process] which results in decreased abundance of Adenosine Triphosphate, in Neurons, Cell Line, Tumor (PMID 34655599)
- PARP1 protein affects the reaction [[hydroquinone affects ATP metabolic process] which results in increased abundance of Adenosine Triphosphate], in Lymphocytes, Cell Line (PMID 28983606)
- [Particulate Matter affects ATP metabolic process] which results in decreased abundance of Adenosine Triphosphate, in Neurons, Cell Line, Tumor (PMID 34718062)
- [Particulate Matter affects ATP metabolic process] which results in decreased abundance of Adenosine Triphosphate, in Cornea, Epithelial Cells, Cell Line (PMID 36786954)
- [Patulin results in increased ATP metabolic process] which results in increased abundance of Adenosine Triphosphate, in HEK293 Cells (PMID 33577942)
- [Penfluridol affects ATP metabolic process] which results in decreased abundance of Adenosine Triphosphate, in Esophagus, Cell Line, Tumor (PMID 35530161)
- [[perfluorooctanoic acid co-treated with perfluorooctane sulfonic acid co-treated with Dichlorodiphenyl Dichloroethylene co-treated with 2,4,5,2',4',5'-hexachlorobiphenyl co-treated with Hexachlorobenzene] affects ATP metabolic process] which results in increased abundance of Adenosine Triphosphate, in Granulosa Cells, Cell Line, Transformed (PMID 34311058)
- [[perhexiline maleate results in increased abundance of Perhexiline] which affects ATP metabolic process] which results in decreased abundance of Adenosine Triphosphate, in Hepatocytes, Cells, Cultured (PMID 36083301)
- [[perhexiline maleate results in increased abundance of Perhexiline] which affects ATP metabolic process] which results in decreased abundance of Adenosine Triphosphate, in Hep G2 Cells (PMID 36083301)
- [Permethrin affects ATP metabolic process] which results in decreased abundance of Adenosine Triphosphate, in Induced Pluripotent Stem Cells (PMID 32949729)
- [Permethrin affects ATP metabolic process] which results in decreased abundance of Adenosine Triphosphate, in Neural Stem Cells (PMID 32949729)
- [Phenobarbital affects ATP metabolic process] which results in decreased abundance of Adenosine Triphosphate, in Hep G2 Cells (PMID 32949729)
- [Phenobarbital affects ATP metabolic process] which results in decreased abundance of Adenosine Triphosphate, in Induced Pluripotent Stem Cells (PMID 32949729)
- [Phenobarbital affects ATP metabolic process] which results in decreased abundance of Adenosine Triphosphate, in Neural Stem Cells (PMID 32949729)
- [picoxystrobin affects ATP metabolic process] which results in decreased abundance of Adenosine Triphosphate, in Neurons, Cell Line, Transformed, Intracellular Space (PMID 33512557)
- [picoxystrobin affects ATP metabolic process] which results in decreased abundance of Adenosine Triphosphate, in Hep G2 Cells, Cytoplasm (PMID 34642769)
- [Piperonyl Butoxide results in increased ATP metabolic process] which results in decreased abundance of Adenosine Triphosphate, in Liver, Hepatocytes, Cells, Cultured (PMID 32320717)
- [[Plasticizers co-treated with Cosmetics co-treated with Flame Retardants co-treated with perfluorooctanoic acid co-treated with Phytoestrogens] affects ATP metabolic process] which affects the abundance of Adenosine Triphosphate, in MCF-7 Cells (PMID 33325755)
- [Podophyllotoxin affects ATP metabolic process] which results in decreased abundance of Adenosine Triphosphate, in HaCaT Cells (PMID 33722735)
- PPARGC1A protein affects the reaction [[[Glucose co-treated with Palmitic Acid] affects ATP metabolic process] which results in decreased abundance of Adenosine Triphosphate], in Kidney Tubules, Proximal, Cell Line, Transformed (PMID 39265716)
- PPARGC1A protein affects the reaction [SRT1720 inhibits the reaction [[Cisplatin affects ATP metabolic process] which results in decreased abundance of Adenosine Triphosphate]], in Chondrocytes, Cell Line, Transformed, Mitochondria (PMID 37497868)
- PPARGC1A protein inhibits the reaction [[Nanotubes, Carbon affects ATP metabolic process] which results in decreased abundance of Adenosine Triphosphate], in Lung, Cell Line, Tumor (PMID 39033796)
- [[procymidone co-treated with iprodione co-treated with cyprodinil co-treated with fludioxonil co-treated with cyhalothrin] affects ATP metabolic process] which results in increased abundance of Adenosine Triphosphate, in Colon, Epithelial Cells, Cell Line (PMID 34503147)
- [[procymidone co-treated with iprodione co-treated with cyprodinil co-treated with fludioxonil co-treated with cyhalothrin co-treated with 4-hydroxy-2-nonenal] affects ATP metabolic process] which affects the abundance of Adenosine Triphosphate, in Colon, Epithelial Cells, Cell Line (PMID 34503147)
- [Propylthiouracil affects ATP metabolic process] which results in decreased abundance of Adenosine Triphosphate, in Hep G2 Cells (PMID 32949729)
- [Propylthiouracil affects ATP metabolic process] which results in decreased abundance of Adenosine Triphosphate, in Induced Pluripotent Stem Cells (PMID 32949729)
- [Propylthiouracil affects ATP metabolic process] which results in decreased abundance of Adenosine Triphosphate, in Neural Stem Cells (PMID 32949729)
- [pyrachlostrobin affects ATP metabolic process] which results in decreased abundance of Adenosine Triphosphate, in Neurons, Cell Line, Transformed, Intracellular Space (PMID 33512557)
- [pyrachlostrobin affects ATP metabolic process] which results in decreased abundance of Adenosine Triphosphate, in Hep G2 Cells, Cytoplasm (PMID 34642769)
- [pyridaben affects ATP metabolic process] which results in decreased abundance of Adenosine Triphosphate, in Hep G2 Cells, Cytoplasm (PMID 34642769)
- [Pyrimethamine affects ATP metabolic process] which results in decreased abundance of Adenosine Triphosphate, in Fibroblasts, Cell Line, Tumor (PMID 34953855)
- [pyrimidifen affects ATP metabolic process] which results in decreased abundance of Adenosine Triphosphate, in Neurons, Cell Line, Transformed, Intracellular Space (PMID 33512557)
- [pyrimidifen affects ATP metabolic process] which results in decreased abundance of Adenosine Triphosphate, in Hep G2 Cells, Cytoplasm (PMID 34642769)
- [Quinacrine affects ATP metabolic process] which results in decreased abundance of Adenosine Triphosphate, in Brain, Cell Line, Tumor (PMID 35724837)
- Quinidine inhibits the reaction [CYP2D6 protein inhibits the reaction [[[perhexiline maleate results in increased abundance of Perhexiline] which affects ATP metabolic process] which results in decreased abundance of Adenosine Triphosphate]], in Hep G2 Cells (PMID 36083301)
- RAB3C protein affects the reaction [[Citrulline affects ATP metabolic process] which results in increased abundance of Adenosine Triphosphate], in A549 Cells (PMID 38770826)
- RAB3C protein affects the reaction [[Citrulline affects ATP metabolic process] which results in increased abundance of Adenosine Triphosphate], in Lung, Cell Line, Tumor (PMID 38770826)
- [Radon results in increased ATP metabolic process] which results in increased abundance of Adenosine Triphosphate, in Bronchi, Epithelial Cells, Cell Line, Transformed (PMID 32949624)
- [Raloxifene Hydrochloride affects ATP metabolic process] which results in decreased abundance of Adenosine Triphosphate, in MCF-7 Cells, Intracellular Space (PMID 25537862)
- RELA protein affects the reaction [[Particulate Matter affects ATP metabolic process] which results in decreased abundance of Adenosine Triphosphate], in Cornea, Epithelial Cells, Cell Line (PMID 36786954)
